Organism: Homo sapiens

Complexes listed under this subunit:
1. [this subunit] x2 [PDB; PDB:5lwe]

Subunit: CCR9